Oxylipin biosynthesis in Solanum lycopersicum (Tomato) (Lycopersicon esculentum)

Class: Lipid metabolism

Member: Linoleate 9S-lipoxygenase A, gene LOX1.1, UniProt P38415, EC 1.13.11.58
  (9Z,12Z)-octadecadienoate + O2 = (9S)-hydroperoxy-(10E,12Z)-octadecadienoate [RHEA:30291]
  Cofactors: Fe cation
  Location: Cytoplasm
  Function: Plant lipoxygenase may be involved in a number of diverse aspects of plant physiology including growth and development, pest resistance, and senescence or responses to wounding. It catalyzes the hydroperoxidation of lipids containing a cis,cis-1,4-pentadiene structure.
  Evidence for the pathway: by sequence model
Member: Linoleate 9S-lipoxygenase B, gene LOX1.2, UniProt P38416, EC 1.13.11.58
  (9Z,12Z)-octadecadienoate + O2 = (9S)-hydroperoxy-(10E,12Z)-octadecadienoate [RHEA:30291]
  Cofactors: Fe cation
  Location: Cytoplasm
  Evidence for the pathway: by sequence model
Member: 12-oxophytodienoate reductase 1, gene OPR1, UniProt Q9XG54, EC 1.3.1.42
  (1S,2S)-OPC-8 + NADP(+) = (9S,13S,15Z)-12-oxophyto-10,15-dienoate + NADPH + H(+) [RHEA:21888] PMID:10574986
  Cofactors: FMN
  Location: Cytoplasm
  Function: Specifically cleaves olefinic bonds in alpha,beta-unsaturated carbonyls and may be involved in detoxification or modification of these reactive compounds. May be involved in the biosynthesis or metabolism of oxylipin signaling molecules. In vitro, reduces 9R,13R-12-oxophyodienoic acid (9R,13R-OPDA) to 9R,13R-OPC-8:0, but not 9S,13S-OPDA, the natural precursor of jasmonic acid. Also reduces N-ethylmaleimide and maleic acid.
Member: 12-oxophytodienoate reductase 3, gene OPR3, UniProt Q9FEW9, EC 1.3.1.42
  (1S,2S)-OPC-8 + NADP(+) = (9S,13S,15Z)-12-oxophyto-10,15-dienoate + NADPH + H(+) [RHEA:21888]
  Cofactors: FMN
  Location: Peroxisome
